Glycerophospholipid metabolism in Limosilactobacillus fermentum (strain NBRC 3956 / LMG 18251) (Lactobacillus fermentum)

Class: Membrane lipid metabolism

Member: Glycerol-3-phosphate dehydrogenase [NAD(P)+], gene gpsA (LAF_0339), UniProt B2GAJ3, EC 1.1.1.94
  dihydroxyacetone phosphate + NADH + H(+) => sn-glycerol 3-phosphate + NAD(+) [RHEA:11092]
  dihydroxyacetone phosphate + NADPH + H(+) => sn-glycerol 3-phosphate + NADP(+) [RHEA:11096]
  Location: Cytoplasm
  Function: Catalyzes the reduction of the glycolytic intermediate dihydroxyacetone phosphate (DHAP) to sn-glycerol 3-phosphate (G3P), the key precursor for phospholipid synthesis.
  Evidence for the pathway: by sequence model
